Transcription factor: Klf15 (Kruppel-like transcription factor 15)
Species: Mus musculus
Database: TRRUST v2
Content: regulatory links found by sentence-based text mining and checked by hand

Activated targets (1):
- Acss1 (acyl-CoA synthetase short-chain family member 1): PMID 14960588

Repressed targets (2):
- Rbp3 (retinol binding protein 3, interstitial): PMID 15277472
- Rho (rhodopsin): PMID 15277472

Targets, direction not stated (2):
- Clcnkb (chloride channel, voltage-sensitive Kb): PMID 10982849, 11473619
- Mcm2 (minichromosome maintenance complex component 2): PMID 22538816
